Reaction: UDPglucuronate + 5alpha-Androstane-3alpha-ol-17-one <-> UDP + Androsterone glucuronide (SABIO-RK)
Pathways: Metabolic pathways; Steroid hormone biosynthesis
KEGG Reaction: R02478